4-cymene
Homo sapiens, Comparative Toxicogenomics Database, MeSH C007210

Interactions in context:
- [4-cymene co-treated with beta-pinene co-treated with gamma-terpinene co-treated with cuminol] results in increased activity of AHR protein (PMID 29191726)
- [4-cymene co-treated with gamma-terpinene co-treated with Thymol co-treated with carvacrol] inhibits the reaction [Tetrachlorodibenzodioxin results in increased activity of AHR protein] (PMID 29191726)
- [4-cymene co-treated with gamma-terpinene co-treated with Thymol co-treated with carvacrol] results in increased activity of AHR protein (PMID 29191726)
- [4-cymene co-treated with gamma-terpinene co-treated with Thymol] inhibits the reaction [Tetrachlorodibenzodioxin results in increased activity of AHR protein] (PMID 29191726)
- [4-cymene co-treated with gamma-terpinene co-treated with Thymol] results in increased activity of AHR protein (PMID 29191726)
- 4-cymene inhibits the reaction [Tetrachlorodibenzodioxin results in increased activity of AHR protein] (PMID 29191726)
- 4-cymene inhibits the reaction [Tetrachlorodibenzodioxin results in increased expression of CYP1A1 mRNA] (PMID 29191726)
